MNXR167699: reaction in the MetaNetX namespace

Reaction: reduced [NADPH--hemoprotein reductase] (MNXM1090405) + (5Z,8Z,11Z,14Z)-eicosatetraenoate (MNXM1107770) + O2 (MNXM735438) = oxidized [NADPH--hemoprotein reductase] (MNXM1090406) + 20-hydroxy-(5Z,8Z,11Z,14Z)-eicosatetraenoate (MNXM732711) + H2O (WATER)
Not balanced or not checked.
Compounds:
- reduced [NADPH--hemoprotein reductase] (MNXM1090405; rheaG:11964)
- (5Z,8Z,11Z,14Z)-eicosatetraenoate (MNXM1107770; chebi:32395), C20H31O2, charge -1, SMILES CCCCC/C=C\C/C=C\C/C=C\C/C=C\CCCC(=O)[O-]
- O2 (MNXM735438; chebi:15379), O2, charge 0, SMILES O=O
- oxidized [NADPH--hemoprotein reductase] (MNXM1090406; rheaG:11965)
- 20-hydroxy-(5Z,8Z,11Z,14Z)-eicosatetraenoate (MNXM732711; chebi:76624), C20H31O3, charge -1, SMILES O=C([O-])CCC/C=C\C/C=C\C/C=C\C/C=C\CCCCCO
- H2O (WATER; mnx:WATER), H2O, charge 0, SMILES [H]O[H]

The same reaction in each source database:
- Rhea 39755: (5Z,8Z,11Z,14Z)-eicosatetraenoate + reduced [NADPH--hemoprotein reductase] + O2 = 20-hydroxy-(5Z,8Z,11Z,14Z)-eicosatetraenoate + oxidized [NADPH--hemoprotein reductase] + H2O + H(+)
